Limit cycle models for circadian rhythms based on transcriptional regulation in Drosophila and Neurospora (CellML model, repository biosimulations/biosimulations-physiome)

Publication: PMID 10643740

This model is a 1.1 modification of the orignal 1.0 model; it uses imports that are reusable in defining equations in the model. The units are consistent. This particular version of the model has been translated from equations 1a-1j. This file is known to run in OpenCell only. (Drosophila).
ABSTRACT: We examine theoretical models for circadian oscillations based on transcriptional regulation in Drosophila and Neurospora. For Drosophila, the molecular model is based on the negative feedback exerted on the expression of the per and tim genes by the complex formed between the PER and TIM proteins. For Neurospora, similarly, the model relies on the feedback exerted on the expression of the frq gene by its protein product FRQ. In both models, sustained rhythmic variations in protein and mRNA levels occur in continuous darkness, in the form of limit cycle oscillations. The effect of light on circadian rhythms is taken into account in the models by considering that it triggers degradation of the TIM protein in Drosophila, and frq transcription in Neurospora. When incorporating the control exerted by light at the molecular level, we show that the models can account for the entrainment of circadian rhythms by light-dark cycles and for the damping of the oscillations in constant light, though such damping occurs more readily in the Drosophila model. The models account for the phase shifts induced by light pulses and allow the construction of phase response curves. These compare well with experimental results obtained in Drosophila. The model for Drosophila shows that when applied at the appropriate phase, light pulses of appropriate duration and magnitude can permanently or transiently suppress circadian rhythmicity. We investigate the effects of the magnitude of light-induced changes on oscillatory behavior. Finally, we discuss the common and distinctive features of circadian oscillations in the two organisms.
The original paper reference is cited below:
Limit Cycle Models for Circadian Rhythms Based on Transcriptional Regulation in Drosophila and Neurospora, Jean-Christophe Leloup, Didier Gonze, and Albert Goldbeter, 1999, Journal of Biological Rhythms, 14, 433-448. PubMed ID: 10643740

Component MP
  values: vsP = 1 flux, vmP = 0.7 flux, KmP = 0.2 nanomolar, KIP = 1 nanomolar, MP_init = 0.1 nanomolar
Component P0
  values: ksP = 0.9 first order rate constant, P0_init = 0.1 nanomolar
Component P1
  values: P1_init = 0.1 nanomolar
Component P2
  values: vdP = 2 flux, KdP = 0.2 nanomolar, P2_init = 0.1 nanomolar
Component MT
  values: vsT = 1 flux, vmT = 0.7 flux, KmT = 0.2 nanomolar, KIT = 1 nanomolar, MT_init = 1.6 nanomolar
Component T0
  values: ksT = 0.9 first order rate constant, T0_init = 0.1 nanomolar
Component T1
  values: T1_init = 0.1 nanomolar
Component T2
  values: vdT = 2 flux, KdT = 0.2 nanomolar, T2_init = 0.1 nanomolar
Component C
  values: C = 0.1 nanomolar, kdC = 0.01 first order rate constant
  d(C)/dtime = k3 * P2 * T2 + k2 * CN - (k4 * C + k1 * C + kdC * C)
Component CN
  values: CN = 1.25 nanomolar, kdN = 0.01 first order rate constant
  d(CN)/dtime = k1 * C - (k2 * CN + kdN * CN)
Component parameters
  values: k1 = 0.6 first order rate constant, k2 = 0.2 first order rate constant, k3 = 1.2 second order rate constant, k4 = 0.6 first order rate constant, kd = 0.01 first order rate constant, V1P = 8 flux, V1T = 8 flux, V2P = 1 flux, V2T = 1 flux, V3P = 8 flux, V3T = 8 flux, V4P = 1 flux, V4T = 1 flux, K1P = 2 nanomolar, K1T = 2 nanomolar, K2P = 2 nanomolar, K2T = 2 nanomolar, K3P = 2 nanomolar, K3T = 2 nanomolar, K4P = 1 nanomolar, K4T = 1 nanomolar, n = 4